Reaction: 1,2-Diacyl-sn-glycerol(16:1(9Z)/20:5(5Z,8Z,11Z,14Z,17Z)) (MNXM1091529) + Phosphatidylethanolamine(20:5(5Z,8Z,11Z,14Z,17Z)/20:4(5Z,8Z,11Z,14Z)) (MNXM1093907) = 1-20:5(5Z,8Z,11Z,14Z,17Z)-2-lysophosphatidylethanolamine (MNXM1091657) + Triacylglycerol (16:1(9Z)/20:5(5Z,8Z,11Z,14Z,17Z)/20:4(5Z,8Z,11Z,14Z)) (MNXM1094209)
Not balanced or not checked.
Compounds:
- 1,2-Diacyl-sn-glycerol(16:1(9Z)/20:5(5Z,8Z,11Z,14Z,17Z)) (MNXM1091529; biggM:12dgr1619Z205n3)
- Phosphatidylethanolamine(20:5(5Z,8Z,11Z,14Z,17Z)/20:4(5Z,8Z,11Z,14Z)) (MNXM1093907; biggM:pe205n3204n6)
- 1-20:5(5Z,8Z,11Z,14Z,17Z)-2-lysophosphatidylethanolamine (MNXM1091657; biggM:1agpe205)
- Triacylglycerol (16:1(9Z)/20:5(5Z,8Z,11Z,14Z,17Z)/20:4(5Z,8Z,11Z,14Z)) (MNXM1094209; biggM:tag1619Z205n3204n6)

The same reaction in each source database:
- BiGG: 1-20:5(5Z,8Z,11Z,14Z,17Z)-2-lysophosphatidylethanolamine + Triacylglycerol (16:1(9Z)/20:5(5Z,8Z,11Z,14Z,17Z)/20:4(5Z,8Z,11Z,14Z)) = 1,2-Diacyl-sn-glycerol(16:1(9Z)/20:5(5Z,8Z,11Z,14Z,17Z)) + Phosphatidylethanolamine(20:5(5Z,8Z,11Z,14Z,17Z)/20:4(5Z,8Z,11Z,14Z))

Names: Phospholipid: diacylglycerol acyltransferase (16:1(9Z)/20:5(5Z,8Z,11Z,14Z,17Z)/20:4(5Z,8Z,11Z,14Z))

Source identifiers: BiGG PLDAGAT_HDE_EPA_ARA_PE_15_c
MetaNetX MNXR161241
